Rex regulon
Lactobacillus sakei subsp. sakei 23K, RegPrecise 3

Biological process: Energy metabolism
Effector: NADH
Regulator family: Rex
Regulator locus tag: LSA0848, LSA0356
Regulog: Rex - Lactobacillaceae
Regulator type: Transcription factor
Regulation mode: repressor
Size: 6 genes in 6 operons
Method: comparative genomics reconstruction; positions are relative to the first gene's start codon

Regulated operons:
Operon adhB1
  Site: TTGTGAAAAAAATCATAA at -73 (score 5.3)
  adhB1 (LSA1702): Alcohol dehydrogenase (EC 1.1.1.1), Zn-dependent
Operon ldh
  Site: TTCTGAAAATTTAAACAA at -97 (score 4.9)
  ldh (LSA1606): L-lactate dehydrogenase (EC 1.1.1.27)
Operon dhaT
  Site: TTGTGAAATAATTCAGAA at -35 (score 5.3)
  dhaT (LSA0122): 1,3-propanediol dehydrogenase (EC 1.1.1.202)
Operon rex2
  Site: ATATGAAAAAATTCACAA at -77 (score 5.1)
  rex2 (LSA0848): Redox-sensitive transcriptional regulator Rex paralog
Operon noxE
  Site: TTTATAATAAAATCACAA at -193 (score 4.7)
  noxE (LSA0802): NADH oxidase (EC 1.6.99.3)
Operon adhE
  Sites: CTGTTAAAAAAATCACAA at -99 (score 5.1); TTGTTAATTAAATCACAT at -42 (score 5.2)
  adhE (LSA0379): Alcohol dehydrogenase (EC 1.1.1.1), Fe-dependent; Acetaldehyde dehydrogenase (EC 1.2.1.10)
